Cupric sulfate Drug Metabolism Action Pathway (PW145786)

Organism: Homo sapiens
Category: Drug Action

Compounds and other labels in the diagram
Sulfate